ycgT
Bacillus subtilis 168, DBTBS 4.1

Genes
Genes Synonyms Direction Genome position Function COG ID
ycgT
+ 352858..353868 COG0492O

Operon evidence: Northern blotting (1.4 kb transcript)
Reference: BSORF

Promoters

Binding factor Regulation Location Absolute position Binding seq.(cis-element) Experimental evidence
Fur Negative ND 352789..352829 GATATACTTTGTATTGATATTCATTCTCAATTAAAACTTTG Ollinger J, et al. (2006): DB 2D-PAGE RG GS HM

Terminator

Terminator sequence Absolute position Position from stop codon Free energy [kcal/mol] Downstream of
AAGGGCTGCTTGCCATCAGGTGTGAAGGAGTTTTTTCTCTGCATG
     >>>>>>>>>    <<<<<<<<<
353890..353911
22..43
-6.0
ycgT
